Dimethoate
Electrophorus electricus, Comparative Toxicogenomics Database, MeSH D004117

Dimethoate results in decreased activity of protein:
- ACHE (PMID 17590326)
